Fatty Acids, Essential
Mus musculus, Comparative Toxicogenomics Database, MeSH D005228

Fatty Acids, Essential deficiency results in increased expression of mRNA:
- Acaca, Acacb, Acat1, Acat2, Acly, Agpat1, Ascl3, Cd36, Cidec, Cyb5r3, Cyp39a1, Cyp51, Dhcr24, Dhcr7, Elovl5, Elovl6, Fads1, Fads2, Fasn, Fdft1, Fdps, Gpam, Hmgcr, Hsd17b7, Il1b, Insig1, Insig2, Ldlr, Lpin1, Lss, Me1, Mmp9, Msmo1, Mvd, Npc1l1, Nsdhl, Pcsk9, Plin3, Pltp, Pmvk, Pnpla3, Ppard, Ppargc1a, Sc5d, Scd1, Scd2, Sqle, Thrsp, Tm7sf2, Ucp2 (PMID 23333450)

Fatty Acids, Essential deficiency results in decreased expression of mRNA:
- Apoe, Cyp3a11, Eci1, Elovl2, Elovl3, Hmgcs2, Nr1i3 (PMID 23333450)

Fatty Acids, Essential deficiency results in increased expression of protein:
- Acaca, Ccl2, Elovl6, Fasn, Scd1 (PMID 23333450)

Fatty Acids, Essential results in increased phosphorylation of protein:
- Acly (PMID 23333450)

Interactions in context:
- NR1H2 gene mutant form inhibits the reaction [Fatty Acids, Essential deficiency results in increased expression of ACACA mRNA] (PMID 23333450)
- NR1H2 gene mutant form inhibits the reaction [Fatty Acids, Essential deficiency results in increased expression of ACACA protein] (PMID 23333450)
- NR1H3 gene mutant form inhibits the reaction [Fatty Acids, Essential deficiency results in increased expression of ACACA mRNA] (PMID 23333450)
- NR1H3 gene mutant form inhibits the reaction [Fatty Acids, Essential deficiency results in increased expression of ACACA protein] (PMID 23333450)
- NR1H2 gene mutant form inhibits the reaction [Fatty Acids, Essential deficiency results in increased expression of ACACB mRNA] (PMID 23333450)
- NR1H3 gene mutant form inhibits the reaction [Fatty Acids, Essential deficiency results in increased expression of ACACB mRNA] (PMID 23333450)
- NR1H2 gene mutant form inhibits the reaction [Fatty Acids, Essential deficiency results in decreased expression of ACAT1 mRNA] (PMID 23333450)
- NR1H3 gene mutant form inhibits the reaction [Fatty Acids, Essential deficiency results in decreased expression of ACAT1 mRNA] (PMID 23333450)
- NR1H2 gene mutant form inhibits the reaction [Fatty Acids, Essential deficiency results in increased expression of ACLY mRNA] (PMID 23333450)
- NR1H2 gene mutant form inhibits the reaction [Fatty Acids, Essential results in increased phosphorylation of ACLY protein] (PMID 23333450)
- NR1H3 gene mutant form inhibits the reaction [Fatty Acids, Essential deficiency results in increased expression of ACLY mRNA] (PMID 23333450)
- NR1H3 gene mutant form inhibits the reaction [Fatty Acids, Essential results in increased phosphorylation of ACLY protein] (PMID 23333450)
- NR1H2 gene mutant form inhibits the reaction [Fatty Acids, Essential deficiency results in increased expression of AGPAT1 mRNA] (PMID 23333450)
- NR1H3 gene mutant form inhibits the reaction [Fatty Acids, Essential deficiency results in increased expression of AGPAT1 mRNA] (PMID 23333450)
- NR1H2 gene mutant form promotes the reaction [Fatty Acids, Essential deficiency results in increased expression of CD36 mRNA] (PMID 23333450)
- NR1H3 gene mutant form promotes the reaction [Fatty Acids, Essential deficiency results in increased expression of CD36 mRNA] (PMID 23333450)
- Fatty Acids, Essential deficiency promotes the reaction [NR1H2 gene mutant form results in increased expression of CD68 mRNA] (PMID 23333450)
- Fatty Acids, Essential deficiency promotes the reaction [NR1H3 gene mutant form results in increased expression of CD68 mRNA] (PMID 23333450)
- NR1H2 gene mutant form inhibits the reaction [Fatty Acids, Essential deficiency results in increased expression of CYP39A1 mRNA] (PMID 23333450)
- NR1H3 gene mutant form inhibits the reaction [Fatty Acids, Essential deficiency results in increased expression of CYP39A1 mRNA] (PMID 23333450)
- NR1H2 gene mutant form inhibits the reaction [Fatty Acids, Essential deficiency results in decreased expression of CYP3A11 mRNA] (PMID 23333450)
- NR1H3 gene mutant form inhibits the reaction [Fatty Acids, Essential deficiency results in decreased expression of CYP3A11 mRNA] (PMID 23333450)
- NR1H2 gene mutant form promotes the reaction [Fatty Acids, Essential deficiency results in increased expression of CYP51 mRNA] (PMID 23333450)
- NR1H3 gene mutant form promotes the reaction [Fatty Acids, Essential deficiency results in increased expression of CYP51 mRNA] (PMID 23333450)
- NR1H2 gene mutant form inhibits the reaction [Fatty Acids, Essential deficiency results in decreased expression of ECI1 mRNA] (PMID 23333450)
- NR1H3 gene mutant form inhibits the reaction [Fatty Acids, Essential deficiency results in decreased expression of ECI1 mRNA] (PMID 23333450)
- NR1H2 gene mutant form inhibits the reaction [Fatty Acids, Essential deficiency results in increased expression of ELOVL6 mRNA] (PMID 23333450)
- NR1H2 gene mutant form inhibits the reaction [Fatty Acids, Essential deficiency results in increased expression of ELOVL6 protein] (PMID 23333450)
- NR1H3 gene mutant form inhibits the reaction [Fatty Acids, Essential deficiency results in increased expression of ELOVL6 mRNA] (PMID 23333450)
- NR1H3 gene mutant form inhibits the reaction [Fatty Acids, Essential deficiency results in increased expression of ELOVL6 protein] (PMID 23333450)
- NR1H2 gene mutant form inhibits the reaction [Fatty Acids, Essential deficiency results in increased expression of FADS2 mRNA] (PMID 23333450)
- NR1H3 gene mutant form inhibits the reaction [Fatty Acids, Essential deficiency results in increased expression of FADS2 mRNA] (PMID 23333450)
- NR1H2 gene mutant form inhibits the reaction [Fatty Acids, Essential deficiency results in increased expression of FASN mRNA] (PMID 23333450)
- NR1H2 gene mutant form inhibits the reaction [Fatty Acids, Essential deficiency results in increased expression of FASN protein] (PMID 23333450)
- NR1H3 gene mutant form inhibits the reaction [Fatty Acids, Essential deficiency results in increased expression of FASN mRNA] (PMID 23333450)
- NR1H3 gene mutant form inhibits the reaction [Fatty Acids, Essential deficiency results in increased expression of FASN protein] (PMID 23333450)
- NR1H2 gene mutant form promotes the reaction [Fatty Acids, Essential deficiency results in increased expression of FDFT1 mRNA] (PMID 23333450)
- NR1H3 gene mutant form promotes the reaction [Fatty Acids, Essential deficiency results in increased expression of FDFT1 mRNA] (PMID 23333450)
- NR1H2 gene mutant form promotes the reaction [Fatty Acids, Essential deficiency results in increased expression of HSD17B7 mRNA] (PMID 23333450)
- NR1H3 gene mutant form promotes the reaction [Fatty Acids, Essential deficiency results in increased expression of HSD17B7 mRNA] (PMID 23333450)
- NR1H2 gene mutant form promotes the reaction [Fatty Acids, Essential deficiency results in increased expression of IL1B mRNA] (PMID 23333450)
- NR1H3 gene mutant form promotes the reaction [Fatty Acids, Essential deficiency results in increased expression of IL1B mRNA] (PMID 23333450)
- NR1H2 gene mutant form inhibits the reaction [Fatty Acids, Essential deficiency results in increased expression of LDLR mRNA] (PMID 23333450)
- NR1H3 gene mutant form inhibits the reaction [Fatty Acids, Essential deficiency results in increased expression of LDLR mRNA] (PMID 23333450)
- NR1H2 gene mutant form inhibits the reaction [Fatty Acids, Essential deficiency results in increased expression of ME1 mRNA] (PMID 23333450)
- NR1H3 gene mutant form inhibits the reaction [Fatty Acids, Essential deficiency results in increased expression of ME1 mRNA] (PMID 23333450)
- NR1H2 gene mutant form promotes the reaction [Fatty Acids, Essential deficiency results in increased expression of MSMO1 mRNA] (PMID 23333450)
- NR1H3 gene mutant form promotes the reaction [Fatty Acids, Essential deficiency results in increased expression of MSMO1 mRNA] (PMID 23333450)
- NR1H2 gene mutant form promotes the reaction [Fatty Acids, Essential deficiency results in increased expression of NPC1L1 mRNA] (PMID 23333450)
- NR1H3 gene mutant form promotes the reaction [Fatty Acids, Essential deficiency results in increased expression of NPC1L1 mRNA] (PMID 23333450)
- Fatty Acids, Essential deficiency promotes the reaction [NR1H2 gene mutant form results in increased expression of TNF mRNA] (PMID 23333450)
- NR1H2 gene mutant form inhibits the reaction [Fatty Acids, Essential deficiency results in decreased expression of NR1I3 mRNA] (PMID 23333450)
- NR1H2 gene mutant form inhibits the reaction [Fatty Acids, Essential deficiency results in increased expression of PLTP mRNA] (PMID 23333450)
- NR1H2 gene mutant form inhibits the reaction [Fatty Acids, Essential deficiency results in increased expression of PNPLA3 mRNA] (PMID 23333450)
- NR1H2 gene mutant form inhibits the reaction [Fatty Acids, Essential deficiency results in increased expression of PPARD mRNA] (PMID 23333450)
- NR1H2 gene mutant form inhibits the reaction [Fatty Acids, Essential deficiency results in increased expression of SCD1 mRNA] (PMID 23333450)
- NR1H2 gene mutant form inhibits the reaction [Fatty Acids, Essential deficiency results in increased expression of SCD1 protein] (PMID 23333450)
- NR1H2 gene mutant form inhibits the reaction [Fatty Acids, Essential deficiency results in increased expression of THRSP mRNA] (PMID 23333450)
- NR1H2 gene mutant form promotes the reaction [Fatty Acids, Essential deficiency results in increased expression of NSDHL mRNA] (PMID 23333450)
- NR1H2 gene mutant form promotes the reaction [Fatty Acids, Essential deficiency results in increased expression of SCD2 mRNA] (PMID 23333450)
- NR1H2 gene mutant form promotes the reaction [Fatty Acids, Essential deficiency results in increased expression of UCP2 mRNA] (PMID 23333450)
- Fatty Acids, Essential deficiency promotes the reaction [NR1H3 gene mutant form results in increased expression of TNF mRNA] (PMID 23333450)
- NR1H3 gene mutant form inhibits the reaction [Fatty Acids, Essential deficiency results in decreased expression of NR1I3 mRNA] (PMID 23333450)
- NR1H3 gene mutant form inhibits the reaction [Fatty Acids, Essential deficiency results in increased expression of PLTP mRNA] (PMID 23333450)
- NR1H3 gene mutant form inhibits the reaction [Fatty Acids, Essential deficiency results in increased expression of PNPLA3 mRNA] (PMID 23333450)
- NR1H3 gene mutant form inhibits the reaction [Fatty Acids, Essential deficiency results in increased expression of PPARD mRNA] (PMID 23333450)
- NR1H3 gene mutant form inhibits the reaction [Fatty Acids, Essential deficiency results in increased expression of SCD1 mRNA] (PMID 23333450)
- NR1H3 gene mutant form inhibits the reaction [Fatty Acids, Essential deficiency results in increased expression of SCD1 protein] (PMID 23333450)
- NR1H3 gene mutant form inhibits the reaction [Fatty Acids, Essential deficiency results in increased expression of THRSP mRNA] (PMID 23333450)
- NR1H3 gene mutant form promotes the reaction [Fatty Acids, Essential deficiency results in increased expression of NSDHL mRNA] (PMID 23333450)
- NR1H3 gene mutant form promotes the reaction [Fatty Acids, Essential deficiency results in increased expression of SCD2 mRNA] (PMID 23333450)
- NR1H3 gene mutant form promotes the reaction [Fatty Acids, Essential deficiency results in increased expression of UCP2 mRNA] (PMID 23333450)
